H3C7 (histone cluster 1, H3f)
Signalling relations curated in SPIKE. Organism: Homo sapiens.

- Member of: H3 (family)
- Upstream: KAT2A activates (+) the regulation of SWI/SNF by H3 by acetylation, acting on H3C7 [Lee 2010, PMID 20224553]
- Interacts with: ASF1B (IP) [PMID 17353931]